Possible Homo sapiens genes, matched automatically to the figure's text: CXCL3, PRKCE, PRKCI, CXCL2, PRKD3, PRKCZ, PRKCG, CXCL1, PRKCQ, PLCB2, PLCD3, PRKCH, PRKCD, CXCL9, PLCB3, PLCB4, PLCD1, CXCL11, PF4, PPBP, CXCL6, PRKCB, PRKCA, PLCE1, CXCL13, CXCL8, PLCZ1, PLCG1, PLCG2, PLCD4, CXCL5, STIM1, CXCL14, CXCL10, PLCB1, CXCL12

Caption: Schematic representation of the putative signaling pathways underlying the migration-stimulating effect of c-MWCNTs on RAW264.7 macrophages based on the present study and related reports. The c-MWCNTs are internalized and act intracellularly. After entering the cells, c-MWCNTs first activate PLC, leading to hydrolysis of PIP2 and production of IP3 and diacyl glycerol (DAG). IP3 triggers calcium release via the Ca2+-releasing channel IP3 receptor (IP3R) and leads to depletion of the endoplasmic reticulum (ER). The ER-resident STIM1 senses ER depletion and translocates to the ER-PM junctions and thus activates the Orai1 calcium channel and generates CRAC current (Ca2+ influx). Ca2+ influx, together with Ca2+ release, triggers the downstream signaling cascades responsible for macrophage activation and migration. Activated RAW264.7 macrophages release cytokines including chemokines, further stimulating macrophage migration. In addition, the KCa3.1 channel is activated by [Ca2+]i elevation and mediates K+ efflux, thus resulting in repolarization of the membrane potential (Vm) and providing a feedback signal to the activated macrophages.
Paper: Multi-walled carbon nanotubes act as a chemokine and recruit macrophages by activating the PLC/IP3/CRAC channel signaling pathway. Hui Li, et al. Sci Rep. 2017;7:226. PMC5428205, F7
Pathway figure: The putative signaling pathways underlying the migration-stimulating effect of c-MWCNTs on RAW264.7 macrophages based on the present study and related reports
